NGFR
Type: protein
Organism: Homo sapiens
Identifier: P08138
Protein name: Tumor necrosis factor receptor superfamily member 16

Targets:
- NGFR up-regulates Apoptosis (phenotype) (indirect). PMID 14699954
- NGFR up-regulates Cell_death (phenotype) (indirect). PMID 14699954
- NGFR up-regulates MAPK10 (indirect). PMID 14699954